Phospholipid metabolism in Listeria monocytogenes serotype 4a (strain HCC23)

Class: Lipid metabolism

Member: Phosphate acyltransferase, gene plsX (LMHCC_0748), UniProt B8DDU3, EC 2.3.1.274
  a fatty acyl-[ACP] + phosphate = an acyl phosphate + holo-[ACP] [RHEA:42292]
  Location: Cytoplasm
  Evidence for the pathway: by sequence model
Member: Glycerol-3-phosphate acyltransferase, gene plsY (LMHCC_1291), UniProt B8DG47, EC 2.3.1.275
  an acyl phosphate + sn-glycerol 3-phosphate = a 1-acyl-sn-glycero-3-phosphate + phosphate [RHEA:34075]
  Location: Cell membrane; Multi-pass membrane protein
  Evidence for the pathway: by sequence model
